Cell type: GSC, seed
Species: Arabidopsis thaliana
Database: GreenCells
Tissue: seed

Markers from single-cell data (lncRNA) (34):
- ATHA_LNC000605
- AT1G04247 (ncRNA)
- AT3G09155 (ncRNA)
- AT2G42835 (ncRNA)
- ATHA_LNC000457
- AT4G06835 (ncRNA)
- AT2G19582 (ncRNA)
- AT2G04645 (ncRNA)
- AT5G03715 (ncRNA)
- AT3G51238 (ncRNA)
- AT1G09447 (ncRNA)
- ATHA_LNC000720
- AT1G08047 (ncRNA)
- AT1G76892 (ncRNA)
- AT3G03702 (ncRNA)
- AT5G09675 (ncRNA)
- STRG.3971
- AT1G76878 (ncRNA)
- AT2G05785 (ncRNA)
- STRG.20528
- AT2G09165 (ncRNA)
- ATHA_LNC000327
- AT5G02555 (ncRNA)
- AT5G03025 (ncRNA)
- AT5G05435 (ncRNA)
- STRG.11896
- ATHA_LNC000721
- ATHA_LNC000278
- AT1G09207 (ncRNA)
- STRG.6945
- STRG.8832
- STRG.4215
- AT2G47895 (ncRNA)
- AT1G07347 (ncRNA)
